Curated lipid reactions of one Rattus norvegicus enzyme (SwissLipids):

1. H2O + 1,2-diacyl-sn-glycero-3-phospho-1D-myo-inositol-4,5-bisphosphate => 1D-myo-inositol 1,4,5-trisphosphate + 1,2-diacyl-sn-glycerol + H+ (RHEA:33180)

The entry described above is Plcd4 (1-phosphatidylinositol 4,5-bisphosphate phosphodiesterase delta-4, Q62711), Rattus norvegicus.